4alpha,7beta,10beta-Triacetoxy-2alpha-benzoyloxy-5beta,20-epoxytax-11-en-1beta,9alpha,13alpha-triol <=> 4alpha,10beta-Diacetoxy-2alpha-benzoyloxy-5beta,20-epoxytax-11-en-1beta,7beta,9alpha,13alpha-tetraol
KEGG reaction R13842

Equation:
4alpha,7beta,10beta-Triacetoxy-2alpha-benzoyloxy-5beta,20-epoxytax-11-en-1beta,9alpha,13alpha-triol <=> 4alpha,10beta-Diacetoxy-2alpha-benzoyloxy-5beta,20-epoxytax-11-en-1beta,7beta,9alpha,13alpha-tetraol

Substrate-product pairs:
* C23276 / 4alpha,10beta-Diacetoxy-2alpha-benzoyloxy-5beta,20-epoxytax-11-en-1beta,7beta,9alpha,13alpha-tetraol (RC00055)

Comment:
* taxane 7-deacetylase
* unclear reaction

References:
* Liang F et al. Complete biosynthesis and production of paclitaxel in a plant host. Nat Chem Biol (2026) PMID:43073321
